CENPP: pathway-derived functional interactions
Reactome functional interaction network. Organism: Homo sapiens.

CENPP is acted on by [catalysis, same complex, shared input] PLK1.
CENPP is acted on by [catalysis] CCNB1, CCNB2, CDK1, ESPL1.
CENPP is functionally linked, without direction, to [same complex, same reaction, shared input] CDC42, DIAPH2.
CENPP is functionally linked, without direction, to [same complex, shared input] AHCTF1, AURKB, B9D2, BIRC5, BUB1, BUB1B, BUB3, CDC20, CDCA5, CDCA8, CENPA, CENPC, CENPE, CENPF, CENPH, CENPI, CENPK, CENPL, CENPM, CENPN, CENPO, CENPQ, CENPS, CENPT, CENPU, CKAP5, CLASP1, CLASP2, CLIP1, DSN1, DYNC1H1, DYNC1I1, DYNC1I2, DYNC1LI1, DYNC1LI2, DYNLL1, DYNLL2, EML4, ERCC6L, H4C1, HJURP, INCENP, ITGB3BP, KIF18A, KIF2A, KIF2B, KIF2C, KNL1, KNTC1, MAD1L1, MAD2L1, MAPRE1, MIS12, MIS18A, MIS18BP1, NDC80, NDE1, NDEL1, NPM1, NSL1, NUDC, NUF2, NUP107, NUP133, NUP160, NUP37, NUP43, NUP85, NUP98, OIP5, PAFAH1B1, PDS5A, PDS5B, PMF1, PPP1CC, RAD21, RANBP2, RANGAP1, RBBP4, RBBP7, RCC2, RPS27, RSF1, RUVBL1, SEC13, SEH1L, SGO1, SGO2, SKA1, SKA2, SMARCA5, SMC1A, SMC3, SPC24, SPC25, SPDL1, STAG1, STAG2, TAOK1, WAPL, XPO1, ZW10, ZWILCH, ZWINT.
CENPP is functionally linked, without direction, to [same complex] CENPW, CENPX.